Fatty acid biosynthesis in Lactococcus lactis
Subsystem of Koduru2022 - Lactococcus lactis subsp. cremoris MG1363 (BioModels MODEL2210190011), a genome-scale metabolic model of Lactococcus lactis. It holds 81 reactions and 16 genes.

- H2O + Cis-tetradec-7-enoyl-[acyl-carrier protein] (n-C14:1) → acyl carrier protein + H + tetradecenoate (n-C14:1) in the cytosol. fatty-acyl-ACP hydrolase (EC 3.1.2.14), encoded by COBRAProtein587.
- acyl carrier protein + Acetyl_CoA ⇌ Acetyl_ACP + Coenzyme_A in the cytosol. Acetyl CoA ACP transacylase (EC 2.3.1.38), encoded by COBRAProtein25.
- Acetyl_ACP + H + Malonyl acyl carrier protein → acyl carrier protein + Acetoacetyl acyl carrier protein + CO2 in the cytosol. Acyl-[acyl-carrier-protein]:malonyl-[acyl-carrier-protein] C-acyltransferase (decarboxylating) (EC 2.3.1.41), encoded by COBRAProtein25 or COBRAProtein355.
- acyl carrier protein + Malonyl_CoA → Coenzyme_A + Malonyl acyl carrier protein in the cytosol. Malonyl CoAacyl carrier protein S malonyltransferase (EC 2.3.1.39), encoded by COBRAProtein344.
- ATP [cytosol] + Coenzyme_A [cytosol] + Decanoate (n-C10:0) [unknownCompartment2] → AMP [cytosol] + dcacoa [cytosol] + Diphosphate [cytosol]. fatty-acid--CoA ligase (decanoate) (EC 6.2.1.3), encoded by COBRAProtein516.
- acyl carrier protein + dcacoa → Coenzyme_A + Decanoyl acyl carrier protein in the cytosol. Pseudo rxn for FA acyl transfer, no gene assigned.
- ATP [cytosol] + Coenzyme_A [cytosol] + Dodecanoate (n-C12:0) [unknownCompartment2] → AMP [cytosol] + ddcacoa [cytosol] + Diphosphate [cytosol]. fatty-acid--CoA ligase (dodecanoate) (EC 6.2.1.3), encoded by COBRAProtein516.
- acyl carrier protein + ddcacoa → Coenzyme_A + Dodecanoyl acyl carrier protein in the cytosol. Pseudo rxn for FA acyl transfer, no gene assigned.
- ATP [cytosol] + Coenzyme_A [cytosol] + ttdca [unknownCompartment2] → AMP [cytosol] + myrscoa [cytosol] + Diphosphate [cytosol]. fatty-acid--CoA ligase (tetradecanoate) (EC 6.2.1.3), encoded by COBRAProtein516.
- acyl carrier protein + myrscoa → Coenzyme_A + Tetradecanoyl acyl carrier protein in the cytosol. Pseudo rxn for FA acyl transfer, no gene assigned.
- ATP [cytosol] + Coenzyme_A [cytosol] + Hexadecanoate (n-C16:0) [unknownCompartment2] → AMP [cytosol] + palmcoa [cytosol] + Diphosphate [cytosol]. fatty-acid--CoA ligase (hexadecanoate) (EC 6.2.1.3), encoded by COBRAProtein516.
- acyl carrier protein + palmcoa → Coenzyme_A + Hexadecanoyl acyl carrier protein in the cytosol. Pseudo rxn for FA acyl transfer, no gene assigned.
- ATP [cytosol] + Coenzyme_A [cytosol] + Hexadecenoate (n-C16:1) [unknownCompartment2] → AMP [cytosol] + hdcoa [cytosol] + Diphosphate [cytosol]. fatty-acid--CoA ligase (hexadecenoate) (EC 6.2.1.3), encoded by COBRAProtein516.
- acyl carrier protein + hdcoa → Coenzyme_A + Hexadecanoyl acyl carrier protein in the cytosol. Pseudo rxn for FA acyl transfer, no gene assigned.
- ATP [cytosol] + Coenzyme_A [cytosol] + ocdca [unknownCompartment2] → AMP [cytosol] + ocdcacoa [cytosol] + Diphosphate [cytosol]. fatty-acid--CoA ligase (octadecanoate) (EC 6.2.1.3), encoded by COBRAProtein516.
- acyl carrier protein + ocdcacoa → Coenzyme_A + Octadecanoyl acyl carrier protein in the cytosol. Pseudo rxn for FA acyl transfer, no gene assigned.
- ATP [cytosol] + Coenzyme_A [cytosol] + ocdcea [unknownCompartment2] → AMP [cytosol] + octe(9)coa [cytosol] + Diphosphate [cytosol]. fatty-acid--CoA ligase (octadecenoate) (EC 6.2.1.3), encoded by COBRAProtein516.
- acyl carrier protein + octe(9)coa → cis Octadec 2 enoyl acyl carrier protein + Coenzyme_A in the cytosol. Pseudo rxn for FA acyl transfer, no gene assigned.
- trans Octadec 2 enoyl acyl carrier protein ⇌ cis Octadec 2 enoyl acyl carrier protein in the cytosol. Fatty acid enoyl isomerase FabM reaction 181, no gene assigned.
- ATP [cytosol] + Coenzyme_A [cytosol] + octa [unknownCompartment2] → AMP [cytosol] + occoa [cytosol] + Diphosphate [cytosol]. fatty-acid-CoA ligase (octanoate transport via vectoral Co-A coupling) (EC 6.2.1.3), encoded by COBRAProtein516.
- acyl carrier protein + occoa → Coenzyme_A + Octanoyl acyl carrier protein in the cytosol. Pseudo rxn for FA acyl transfer, no gene assigned.
- H + Malonyl acyl carrier protein + Octanoyl acyl carrier protein → 3 Oxodecanoyl acyl carrier protein + acyl carrier protein + CO2 in the cytosol. Octanoyl acyl carrier proteinmalonyl acyl carrier protein C acyltransferase decarboxylating (EC 2.3.1.41), encoded by COBRAProtein355.
- 3 Oxodecanoyl acyl carrier protein + H + Nicotinamide adenine dinucleotide phosphate reduced → 3R 3 Hydroxydecanoyl acyl carrier protein + NADP+ in the cytosol. 3R 3 Hydroxydecanoyl acyl carrier proteinNADP oxidoreductase (EC 1.1.1.100), encoded by COBRAProtein300 or COBRAProtein301.
- 3R 3 Hydroxydecanoyl acyl carrier protein → H2O + trans Dec 2 enoyl acyl carrier protein in the cytosol. 3R 3 Hydroxybutanoyl acyl carrier protein hydro lyase (EC 4.2.1.60), encoded by COBRAProtein298 or COBRAProtein299.
- H + Nicotinamide adenine dinucleotide reduced + trans Dec 2 enoyl acyl carrier protein → Decanoyl acyl carrier protein + NAD+ in the cytosol. Decanoyl acyl carrier proteinmalonyl CoA C acyltransferase (EC 1.3.1.9), encoded by COBRAProtein117.
- Decanoyl acyl carrier protein + H + Malonyl acyl carrier protein → 3 Oxododecanoyl acyl carrier protein + acyl carrier protein + CO2 in the cytosol. Decanoyl acyl carrier proteinmalonyl acyl carrier protein C acyltransferase (EC 2.3.1.41), encoded by COBRAProtein355.
- 3 Oxododecanoyl acyl carrier protein + H + Nicotinamide adenine dinucleotide phosphate reduced → R 3 Hydroxydodecanoyl acyl carrier protein + NADP+ in the cytosol. 3R 3 Hydroxydodecanoyl acyl carrier proteinNADP oxidoreductase (EC 1.1.1.100), encoded by COBRAProtein300 or COBRAProtein301.
- R 3 Hydroxydodecanoyl acyl carrier protein → H2O + trans Dodec 2 enoyl acyl carrier protein in the cytosol. 3R 3 Hydroxybutanoyl acyl carrier protein hydro lyase (EC 4.2.1.61), encoded by COBRAProtein298 or COBRAProtein299.
- H + Nicotinamide adenine dinucleotide reduced + trans Dodec 2 enoyl acyl carrier protein → Dodecanoyl acyl carrier protein + NAD+ in the cytosol. Dodecanoyl acyl carrier protein malonyl CoA C acyltransferase (EC 1.3.1.9), encoded by COBRAProtein117.
- Dodecanoyl acyl carrier protein + H + Malonyl acyl carrier protein → 3 Oxotetradecanoyl acyl carrier protein + acyl carrier protein + CO2 in the cytosol. Dodecanoyl acyl carrier proteinmalonyl acyl carrier protein C acyltransferase (EC 2.3.1.41), encoded by COBRAProtein355.
- 3 Oxotetradecanoyl acyl carrier protein + H + Nicotinamide adenine dinucleotide phosphate reduced → 3R 3 Hydroxytetradecanoyl acyl carrier protein + NADP+ in the cytosol. 3R 3 Hydroxytetradecanoyl acyl carrier proteinNADP oxidoreductase (EC 1.1.1.100), encoded by COBRAProtein300 or COBRAProtein301.
- 3R 3 Hydroxytetradecanoyl acyl carrier protein → H2O + trans Tetradec 2 enoyl acyl carrier protein in the cytosol. 3R 3 Hydroxypalmitoyl acyl carrier protein hydro lyase (EC 4.2.1.61), encoded by COBRAProtein298 or COBRAProtein299.
- trans Tetradec 2 enoyl acyl carrier protein ⇌ cis Tetradec 2 enoyl acyl carrier protein in the cytosol. Fatty acid enoyl isomerase FabM reaction, no gene assigned.
- H + Nicotinamide adenine dinucleotide reduced + trans Tetradec 2 enoyl acyl carrier protein → Tetradecanoyl acyl carrier protein + NAD+ in the cytosol. Tetradecanoyl acyl carrier proteinmalonyl CoA C acyltransferase (EC 1.3.1.9), encoded by COBRAProtein117.
- H + Malonyl acyl carrier protein + Tetradecanoyl acyl carrier protein → 3 Oxohexadecanoyl acp + acyl carrier protein + CO2 in the cytosol. Tetradecanoyl acyl carrier proteinmalonyl acyl carrier protein C acyltransferase (EC 2.3.1.41), encoded by COBRAProtein355.
- 3 Oxohexadecanoyl acp + H + Nicotinamide adenine dinucleotide phosphate reduced → 3R 3 Hydroxypalmitoyl acyl carrier protein + NADP+ in the cytosol. 3R 3 Hydroxypalmitoyl acyl carrier proteinNADP oxidoreductase (EC 1.1.1.100), encoded by COBRAProtein300 or COBRAProtein301.
- 3R 3 Hydroxypalmitoyl acyl carrier protein → H2O + trans Hexadec 2 enoyl acyl carrier protein in the cytosol. 3R 3 Hydroxypalmitoyl acyl carrier protein hydro lyase (EC 4.2.1.61), encoded by COBRAProtein299 or COBRAProtein298.
- trans Hexadec 2 enoyl acyl carrier protein ⇌ cis Hexadec 2 enoyl acyl carrier protein in the cytosol. Fatty acid enoyl isomerase FabM reaction, no gene assigned.
- H + Nicotinamide adenine dinucleotide reduced + trans Hexadec 2 enoyl acyl carrier protein → NAD+ + Hexadecanoyl acyl carrier protein in the cytosol. Hexadecanoyl acyl carrier proteinmalonyl CoA C acyltransferase (EC 1.3.1.9), encoded by COBRAProtein117.
- H + Malonyl acyl carrier protein + Hexadecanoyl acyl carrier protein → 3 Oxooctadecanoyl acp + acyl carrier protein + CO2 in the cytosol. Hexadecanoyl acyl carrier proteinmalonyl acyl carrier protein C acyltransferase (EC 2.3.1.41), encoded by COBRAProtein355.
- 3 Oxooctadecanoyl acp + H + Nicotinamide adenine dinucleotide phosphate reduced → 3R 3 Hydroxyoctadecanoyl acyl carrier protein + NADP+ in the cytosol. 3R 3 Hydroxyoctadecanoyl acyl carrier proteinNADP oxidoreductase (EC 1.1.1.100), encoded by COBRAProtein300 or COBRAProtein301.
- 3R 3 Hydroxyoctadecanoyl acyl carrier protein → H2O + trans Octadec 2 enoyl acyl carrier protein in the cytosol. 3R 3 Hydroxyoctadecanoyl acyl carrier protein hydro lyase (EC 4.2.1.61), encoded by COBRAProtein299 or COBRAProtein298.
- H + Nicotinamide adenine dinucleotide reduced + trans Octadec 2 enoyl acyl carrier protein → NAD+ + Octadecanoyl acyl carrier protein in the cytosol. Octadecanoyl acyl carrier proteinmalonyl CoA C acyltransferase (EC 1.3.1.9), encoded by COBRAProtein117.
- H2O + Hexadecanoyl acyl carrier protein → acyl carrier protein + H + Hexadecanoate (n-C16:0) in the cytosol. fatty-acyl-ACP hydrolase (EC 3.1.2.14), encoded by COBRAProtein587.
- H2O + Tetradecanoyl acyl carrier protein → acyl carrier protein + H + tetradecanoate (n-C14:0) in the cytosol. fatty-acyl-ACP hydrolase (EC 3.1.2.14), encoded by COBRAProtein587.
- Dodecanoyl acyl carrier protein + H2O → acyl carrier protein + Dodecanoate (n-C12:0) + H in the cytosol. fatty-acyl-ACP hydrolase (EC 3.1.2.14), encoded by COBRAProtein587.
- Decanoyl acyl carrier protein + H2O → acyl carrier protein + Decanoate (n-C10:0) + H in the cytosol. fatty-acyl-ACP hydrolase (EC 3.1.2.14), encoded by COBRAProtein587.
- H2O + Octanoyl acyl carrier protein → acyl carrier protein + H + octanoate (n-C8:0) in the cytosol. fatty-acyl-ACP hydrolase (EC 3.1.2.14), encoded by COBRAProtein587.
- H2O + Hexadecanoyl acyl carrier protein → acyl carrier protein + H + Hexadecenoate (n-C16:1) in the cytosol. fatty-acyl-ACP hydrolase (EC 3.1.2.14), encoded by COBRAProtein587.
- H + Hexadecanoyl acyl carrier protein + Malonyl acyl carrier protein → 3ococtd9eACP + acyl carrier protein + CO2 in the cytosol. 3-oxoacyl-[acyl-carrier-protein] synthase (n-C18:1) (EC 2.3.1.41), encoded by COBRAProtein25 or COBRAProtein355.
- 3ococtd9eACP + H + Nicotinamide adenine dinucleotide phosphate reduced → 3hcoctd9eACP + NADP+ in the cytosol. 3-oxoacyl-[acyl-carrier-protein] reductase (n-C18:1) (EC 1.1.1.100), encoded by COBRAProtein301 or COBRAProtein300.
- 3hcoctd9eACP → H2O + t3c9octdeACP in the cytosol. 3-hydroxyacyl-[acyl-carrier-protein] dehydratase (n-C18:1) (EC 4.2.1.61), encoded by COBRAProtein298.
- H + Hexadecanoyl acyl carrier protein + Malonyl acyl carrier protein → 3-oxo-cis-vacc-11-enoyl-[acyl-carrier protein] + acyl carrier protein + CO2 in the cytosol. 3-oxoacyl-[acyl-carrier-protein] synthase (n-C18:1) (EC 2.3.1.41), encoded by COBRAProtein25 or COBRAProtein355.
- 3-oxo-cis-vacc-11-enoyl-[acyl-carrier protein] + H + Nicotinamide adenine dinucleotide phosphate reduced → (R)-3-hydroxy-cis-vacc-11-enoyl-[acyl-carrier protein] + NADP+ in the cytosol. 3-oxoacyl-[acyl-carrier-protein] reductase (n-C18:1) (EC 1.1.1.100), encoded by COBRAProtein301 or COBRAProtein300.
- (R)-3-hydroxy-cis-vacc-11-enoyl-[acyl-carrier protein] → H2O + Trans-3-cis-11-vacceoyl-[acyl-carrier protein] in the cytosol. 3-hydroxyacyl-[acyl-carrier-protein] dehydratase (n-C18:1) (EC 4.2.1.59), encoded by COBRAProtein298.
- Acetyl_CoA + H + Malonyl acyl carrier protein → Acetoacetyl acyl carrier protein + CO2 + Coenzyme_A in the cytosol. beta ketoacyl ACP synthase III (EC 2.3.1.41), no gene assigned.
- Acetoacetyl acyl carrier protein + H + Nicotinamide adenine dinucleotide phosphate reduced → 3R 3 Hydroxybutanoyl acyl carrier protein + NADP+ in the cytosol. 3R 3 Hydroxybutanoyl acyl carrier proteinNADP oxidoreductase (EC 1.1.1.100), encoded by COBRAProtein300 or COBRAProtein301.
- 3R 3 Hydroxybutanoyl acyl carrier protein → But 2 enoyl acyl carrier protein + H2O in the cytosol. 3R 3 Hydroxybutanoyl acyl carrier protein hydro lyase (EC 4.2.1.58), encoded by COBRAProtein298 or COBRAProtein299.
- But 2 enoyl acyl carrier protein + H + Nicotinamide adenine dinucleotide reduced → Butyryl acyl carrier protein + NAD+ in the cytosol. Butyryl acyl carrier proteinmalonyl CoA C acyltransferase (EC 1.3.1.9), encoded by COBRAProtein117.
- Butyryl acyl carrier protein + H + Malonyl acyl carrier protein → 3 Oxohexanoyl acyl carrier protein + acyl carrier protein + CO2 in the cytosol. Butyryl acyl carrier proteinmalonyl acyl carrier proteinC acyltransferase decarboxylating (EC 2.3.1.41), encoded by COBRAProtein355.
- 3 Oxohexanoyl acyl carrier protein + H + Nicotinamide adenine dinucleotide phosphate reduced → R 3 Hydroxyhexanoyl acp + NADP+ in the cytosol. 3R 3 Hydroxyhexanoyl acyl carrier proteinNADP oxidoreductase (EC 1.1.1.100), encoded by COBRAProtein300 or COBRAProtein301.
- R 3 Hydroxyhexanoyl acp → H2O + trans Hex 2 enoyl acp in the cytosol. 3R 3 Hydroxybutanoyl acyl carrier protein hydro lyase (EC 4.2.1.58), encoded by COBRAProtein298 or COBRAProtein299.
- H + Nicotinamide adenine dinucleotide reduced + trans Hex 2 enoyl acp → Hexanoyl acyl carrier protein + NAD+ in the cytosol. Hexanoyl acyl carrier proteinmalonyl CoA C acyltransferase (EC 1.3.1.9), encoded by COBRAProtein117.
- H + Hexanoyl acyl carrier protein + Malonyl acyl carrier protein → 3 Oxooctanoyl acyl carrier protein + acyl carrier protein + CO2 in the cytosol. Hexanoyl acyl carrier proteinmalonyl acyl carrier protein C acyltransferase (EC 2.3.1.41), encoded by COBRAProtein355.
- 3 Oxooctanoyl acyl carrier protein + H + Nicotinamide adenine dinucleotide phosphate reduced → R 3 Hydroxyoctanoyl acyl carrier protein + NADP+ in the cytosol. 3R 3 Hydroxyoctanoyl acyl carrier proteinNADP oxidoreductase (EC 1.1.1.100), encoded by COBRAProtein300 or COBRAProtein301.
- R 3 Hydroxyoctanoyl acyl carrier protein → H2O + trans Oct 2 enoyl acp in the cytosol. 3R 3 Hydroxybutanoyl acyl carrier protein hydro lyase (EC 4.2.1.58), encoded by COBRAProtein298 or COBRAProtein299.
- H + Nicotinamide adenine dinucleotide reduced + trans Oct 2 enoyl acp → NAD+ + Octanoyl acyl carrier protein in the cytosol. Octanoyl acyl carrier proteinmalonyl CoA C acyltransferase (EC 1.3.1.9), encoded by COBRAProtein117.
- dec3eACP + H + Malonyl acyl carrier protein → 3oddec5eACP + acyl carrier protein + CO2 in the cytosol. 3-oxoacyl-[acyl-carrier-protein] synthase (n-C12:1) (EC 2.3.1.41), encoded by COBRAProtein25 or COBRAProtein355.
- 3oddec5eACP + H + Nicotinamide adenine dinucleotide phosphate reduced → 3hddec5eACP + NADP+ in the cytosol. 3-oxoacyl-[acyl-carrier-protein] reductase (n-C12:1) (EC 1.1.1.100), encoded by COBRAProtein301 or COBRAProtein300.
- 3hddec5eACP → H2O + t3ddec5eACP in the cytosol. 3-hydroxyacyl-[acyl-carrier-protein] dehydratase (n-C12:1) (EC 4.2.1.61), encoded by COBRAProtein298.
- Cis-dodec-5-enoyl-[acyl-carrier protein] (n-C12:1) + H + Malonyl acyl carrier protein → 3-oxo-cis-myristol-7-eoyl-[acyl-carrier protein] + acyl carrier protein + CO2 in the cytosol. 3-oxoacyl-[acyl-carrier-protein] synthase (n-C14:1) (EC 2.3.1.41), encoded by COBRAProtein25 or COBRAProtein355.
- 3-oxo-cis-myristol-7-eoyl-[acyl-carrier protein] + H + Nicotinamide adenine dinucleotide phosphate reduced → (R)-3-hydroxy-cis-myristol-7-eoyl-[acyl-carrier protein] + NADP+ in the cytosol. 3-oxoacyl-[acyl-carrier-protein] reductase (n-C14:1) (EC 1.1.1.100), encoded by COBRAProtein301 or COBRAProtein300.
- (R)-3-hydroxy-cis-myristol-7-eoyl-[acyl-carrier protein] → H2O + Trans-3-cis-7-myristoleoyl-[acyl-carrier protein] in the cytosol. 3-hydroxyacyl-[acyl-carrier-protein] dehydratase (n-C14:1) (EC 4.2.1.61), encoded by COBRAProtein298.
- H + Malonyl acyl carrier protein + Cis-tetradec-7-enoyl-[acyl-carrier protein] (n-C14:1) → 3-oxo-cis-palm-9-eoyl-[acyl-carrier protein] + acyl carrier protein + CO2 in the cytosol. 3-oxoacyl-[acyl-carrier-protein] synthase (n-C16:1) (EC 2.3.1.41), encoded by COBRAProtein25 or COBRAProtein355.
- 3-oxo-cis-palm-9-eoyl-[acyl-carrier protein] + H + Nicotinamide adenine dinucleotide phosphate reduced → (R)-3-hydroxy-cis-palm-9-eoyl-[acyl-carrier protein] + NADP+ in the cytosol. 3-oxoacyl-[acyl-carrier-protein] reductase (n-C16:1) (EC 1.1.1.100), encoded by COBRAProtein301 or COBRAProtein300.
- (R)-3-hydroxy-cis-palm-9-eoyl-[acyl-carrier protein] → H2O + Trans-3-cis-9-palmitoleoyl-[acyl-carrier protein] in the cytosol. 3-hydroxyacyl-[acyl-carrier-protein] dehydratase (n-C16:1) (EC 4.2.1.61), encoded by COBRAProtein298.
- Acetyl_CoA + Carboxybiotin-carboxyl-carrier protein → Holo-carboxylase + Malonyl_CoA in the cytosol. Acetyl CoA carbon dioxide ligase ADP forming (EC 6.4.1.2), encoded by COBRAProtein8 and COBRAProtein11 and COBRAProtein10 and COBRAProtein9 and (COBRAProtein12 or COBRAProtein13).
- ATP + Holo-carboxylase + Bicarbonate → ADP + Carboxybiotin-carboxyl-carrier protein + H + Phosphate in the cytosol. biotin carboxyl carrier protein carbon dioxide ligase ADP forming (EC 6.3.4.14), encoded by COBRAProtein8 and COBRAProtein11 and COBRAProtein10 and COBRAProtein9 and (COBRAProtein12 or COBRAProtein13).
- Acetyl_CoA + 17 H + 6 Malonyl_CoA + 12 Nicotinamide adenine dinucleotide phosphate reduced → 6 CO2 + 7 Coenzyme_A + 5 H2O + 12 NADP+ + tetradecanoate (n-C14:0) in the cytosol. b-ketoacyl synthetase (n-C14:0) (EC 2.3.1.41), encoded by COBRAProtein25 or COBRAProtein355.
- Acetyl_CoA + 19 H + 7 Malonyl_CoA + 13 Nicotinamide adenine dinucleotide phosphate reduced → 7 CO2 + 8 Coenzyme_A + 6 H2O + Hexadecenoate (n-C16:1) + 13 NADP+ in the cytosol. b-ketoacyl synthetase (n-C16:1) (EC 2.3.1.41), encoded by COBRAProtein25 or COBRAProtein355.
- Acetyl_CoA + 20 H + 7 Malonyl_CoA + 14 Nicotinamide adenine dinucleotide phosphate reduced → 7 CO2 + 8 Coenzyme_A + 6 H2O + Hexadecanoate (n-C16:0) + 14 NADP+ in the cytosol. b-ketoacyl synthetase (palmitate, n-C16:0) (EC 2.3.1.41), encoded by COBRAProtein25 or COBRAProtein355.